AHR (Homo sapiens): relations recorded in Comparative Toxicogenomics Database (part 1 of 2)
This database curates links between chemicals and genes. Its gene-to-gene pairs are inferred by rule, often only because both genes are linked to the same chemical, so the cited papers may not show a direct effect.

AHR catalyses a step that precedes the step catalysed by ABCA1 [PMID 20372816, 22234961]; ABCB1 [PMID 11147995]; ABCB4 [PMID 15696852]; ABCG1 [PMID 20372816, 22234961]; APOA1 [PMID 12531903, 20056921, 22234961]; CYP27A1 [PMID 8078928, 8443234, 8496670, 9215552, 9660774, 11408283 and 9 more]; GSR [PMID 1901343, 8738555]; IL1B [PMID 17669606, 21753779]; LDHB [PMID 8738555, 23437403]; NNT [PMID 8738555, 23504317]; NPC1 [PMID 16174794, 22234961]; NR1I3 [PMID 8738555, 32428594]; PC [PMID 8738555, 23504317]; SOD1 [PMID 8738555, 29419416].
AHR changes the state of ADIPOQ [PMID 8738555, 24802182]; AGER [PMID 8738555, 19833897]; AKT1 [PMID 27312872]; ALB [PMID 8738555, 16313995]; APOB [PMID 8738555, 19489629]; APOE [PMID 8738555, 24802182]; ARNT [PMID 24299737, 24486526]; ATP5PF [PMID 15949477, 17669606, 21753779]; AZGP1 [PMID 8738555, 24802182]; BCL2 [PMID 17136320, 17669606, 21753779]; BID [PMID 8738555, 12388107, 17669606, 19464277, 19587355, 21753779 and 1 more]; C1R [PMID 8738555, 24802182]; C1S [PMID 8738555, 24802182]; CALU [PMID 8738555, 24802182]; CASP1 [PMID 8738555, 27783111, 35607288, 35961541]; CASP3 [PMID 8738555, 17309078, 17669606, 18004065, 19464277, 21753779 and 18 more]; CASP8 [PMID 22951985, 25734695]; CASP9 [PMID 8738555, 30431688]; CCL2 [PMID 8738555, 16600694, 17665966, 19158351, 22036992, 23329836 and 1 more]; CCNG2 [PMID 19574409]; CEACAM1 [PMID 8738555, 19924377]; CEBPA [PMID 8738555, 24376792]; CEBPB [PMID 8738555, 24376792]; CEBPD [PMID 8738555, 24376792]; CFL1 [PMID 8738555, 24802182].
AHR changes the state of CHD2 [PMID 8738555, 29042441]; CLEC4E [PMID 22234961, 26296894]; COL1A1 [PMID 8738555, 24802182]; COL1A2 [PMID 8738555, 24802182]; COL3A1 [PMID 8738555, 24802182]; COL4A2 [PMID 8738555, 24802182]; COL5A1 [PMID 8738555, 24802182]; COL6A1 [PMID 8738555, 24802182]; COL6A2 [PMID 8738555, 24802182]; CRP [PMID 16962105]; CTSL [PMID 8738555, 24802182]; CXCL5 [PMID 8738555, 32613381]; CXCL8 [PMID 8738555, 17665966, 17823304, 21682256, 35264022]; CYP1A1 [PMID 17956617, 23528250]; CYP1B1 [PMID 19574409]; DAXX [PMID 8738555, 14505347]; EDN1 [PMID 8738555, 24376792]; EGFR [PMID 19536146]; ENO1 [PMID 8738555, 24802182]; ENO2 [PMID 8738555, 24802182]; EP300 [PMID 8738555, 25192544]; ERBB2 [PMID 8738555, 18655187]; ESR1 [PMID 19574409, 24299737]; FASLG [PMID 22951985]; FN1 [PMID 8738555, 16320596, 21829520, 24802182].
AHR changes the state of GABRA1 [PMID 20819908, 23528250]; GABRB2 [PMID 20819908, 23528250]; GABRG2 [PMID 20819908, 23528250]; GCG [PMID 838844, 8738555]; GH1 [PMID 838844, 8738555]; GHRL [PMID 8738555, 28834253]; GPT [PMID 8738555, 37586544]; GSDMD [PMID 8738555, 35607288]; GSN [PMID 8738555, 24802182]; H2AX [PMID 28882572]; HBB [PMID 8738555, 25679220, 28911973]; HIBCH [PMID 8738555, 24802182]; HIF1A [PMID 8738555, 25192544]; HMGB1 [PMID 8738555, 19833897]; HNF4A [PMID 8738555, 17992261]; HP [PMID 8738555, 24802182]; HSP90AA1 [PMID 8738555, 18655187]; HSP90B1 [PMID 8738555, 24802182]; HSPB1 [PMID 8738555, 24802182]; HSPB8 [PMID 22071320]; ICAM1 [PMID 8738555, 15304054]; IL18 [PMID 8738555, 34212273, 35607288]; IL1B [PMID 8738555, 19861503, 26341651, 30031708, 30802477, 31838053 and 4 more]; IL2 [PMID 17669606, 21753779, 22429591]; IL6 [PMID 8738555, 14766238, 15304054, 15528032, 17665966, 21682256 and 10 more].
AHR changes the state of INS [PMID 838844, 8738555, 9032110, 10430617, 10967106, 15153144 and 25 more]; IRS1 [PMID 8738555, 10430617]; ITPR1 [PMID 19574409]; JUN [PMID 8738555, 19833897, 28478229]; KCNMA1 [PMID 8738555, 21413024]; KCNMB1 [PMID 8738555, 21413024]; MAFA [PMID 8738555]; MAP3K5 [PMID 8738555, 14505347]; MAPK1 [PMID 19815066, 21205633, 33421718, 34801851]; MAPK3 [PMID 19815066, 21205633, 33421718, 34801851]; MMP1 [PMID 8738555]; MMP2 [PMID 8738555, 11929863, 17561096, 17669606, 21753779, 26179980]; MMP9 [PMID 8738555, 28478229]; MTOR [PMID 8738555]; NAMPT [PMID 8738555, 23536823]; NCOR1 [PMID 8738555, 33930463]; NR1I3 [PMID 16051528, 22234961]; NR2F1 [PMID 8738555, 17992261]; NRIP1 [PMID 22071320]; PAIP2 [PMID 8738555, 12820898]; PARP1 [PMID 8738555, 17309078, 17669606, 21753779, 24100277, 25831079 and 1 more]; PDGFB [PMID 25896968]; PEBP1 [PMID 8738555, 24802182]; PIK3R1 [PMID 8738555, 10430617]; PKM [PMID 8738555, 23086999].
AHR changes the state of PPARA [PMID 11779144, 22234961]; PPARGC1A [PMID 8738555, 35445903]; PRNP [PMID 17669606, 19697239, 21753779]; PSMB5 [PMID 8738555, 24802182]; PTEN [PMID 15313215]; PTGDS [PMID 8738555, 24802182]; PTK2 [PMID 8738555, 16124896, 17065336, 17309078, 17669606, 17888894 and 20 more]; RB1 [PMID 22820424]; RELA [PMID 8738555, 19833897, 28478229, 33930463]; RPS6 [PMID 31676321]; RPS6KB1 [PMID 31676321]; RXRA [PMID 11779144, 22234961]; S100A12 [PMID 8738555, 19833897]; S100A8 [PMID 8738555, 19833897]; S100A9 [PMID 8738555, 24802182]; SELE [PMID 8738555, 15304054]; SERPINE1 [PMID 8738555, 16320596]; SERPINF1 [PMID 8738555, 24802182]; SHBG [PMID 8738555, 17992261]; SIRT1 [PMID 8738555, 24451382]; SLC2A5 [PMID 8738555, 12820898]; SMAD2 [PMID 31887333]; SMAD3 [PMID 31887333]; SOCS3 [PMID 31748929]; SOD1 [PMID 8738555, 12626432].
AHR changes the state of SOD2 [PMID 8738555, 17309078, 24802182]; SREBF1 [PMID 22234961, 27324795]; SREBF2 [PMID 22234961, 27324795]; SRI [PMID 8738555, 33930463]; STAT3 [PMID 31748929]; STAT5B [PMID 21205633]; SUV39H1 [PMID 31676321]; TAGLN [PMID 8738555, 24802182]; TAS1R1 [PMID 8738555, 33992720]; TAS1R2 [PMID 8738555, 33992720]; TAS1R3 [PMID 8738555, 33992720]; TCF19 [PMID 8738555, 29042441]; TFF1 [PMID 22071320, 24299737]; TGFB1 [PMID 8738555, 17199790]; TIMP1 [PMID 8738555, 24802182]; TNF [PMID 8738555, 11726202, 26341651, 30031708, 30802477, 31838053 and 4 more]; TNFRSF11B [PMID 8738555, 19924377]; TP53 [PMID 17136320, 17669606, 21753779, 22886373]; TSKU [PMID 22071320]; TTR [PMID 10631123, 19033396, 23528250]; TXN [PMID 8738555, 24802182]; UCHL3 [PMID 8738555, 24802182]; VCAM1 [PMID 8738555, 15304054]; VDR [PMID 16051528, 22234961]; VEGFA [PMID 8738555, 12147617].
AHR changes the state of VIM [PMID 8738555, 24802182]; XBP1 [PMID 8738555, 31022492]; XRCC5 [PMID 8738555, 22926048]; XRCC6 [PMID 8738555, 22926048]; YY1 [PMID 8738555, 35445903].
AHR controls consumption of Lasiocarpine [PMID 28882572]; aflatoxin B1 [PMID 28882572]; ethanol [PMID 17669606, 21753779].
AHR controls expression of ABCC4 [PMID 27450509]; ABCG2 [PMID 17077187, 20804740, 27450509]; ACTA2 [PMID 27697457]; ACVRL1; ADH1A [PMID 27055685]; ADH1B [PMID 27055685]; ADH4 [PMID 27055685]; ADH6 [PMID 27055685]; ADRB2; AGR2 [PMID 20299546]; AHRR [PMID 34520756]; ALDH3A1 [PMID 20619336]; ANXA1; AQP3 [PMID 26454884]; AR [PMID 30980910]; ARNT [PMID 22138065]; ARTN [PMID 27869817]; ASB2 [PMID 20064835]; ATG5 [PMID 31676321]; ATG7 [PMID 31676321]; BAD; BCL6 [PMID 25543051]; BECN1 [PMID 31676321]; BRCA1 [PMID 16489025, 20631324]; C3 [PMID 21127131, 22553215].
AHR controls expression of CALM1; CCL1 [PMID 17900530]; CCL2; CCL3 [PMID 25831079]; CCL4 [PMID 25831079]; CCL5; CCND1 [PMID 27312872, 35687267]; CCND2; CCNG2; CD46 [PMID 22553215]; CD55 [PMID 22553215]; CDH1 [PMID 28284859]; CDH2 [PMID 28284859]; CDK4 [PMID 27312872]; CDKN1A [PMID 27312872]; CDKN1B [PMID 35182551]; CDKN2A [PMID 15111621, 35182551]; CGB3 [PMID 24361490]; CLDN2 [PMID 29680209]; CSF1 [PMID 19147701]; CTSD [PMID 11165043]; CXCL10; CXCL13 [PMID 17900530]; CXCL8 [PMID 17823304, 21316925, 21640702, 21753779, 21756928, 22762504]; CXCR4 [PMID 25826687].
AHR controls expression of CXCR5 [PMID 20064835]; CYBB [PMID 31251971]; CYP19A1 [PMID 19147701]; CYP1A1 [PMID 6749129, 9169082, 10426807, 11046109, 11064004, 11259609 and 109 more]; CYP1A2 [PMID 14729655, 19536146, 20171196, 20619336, 20816883, 27535091 and 4 more]; CYP1B1 [PMID 14729655, 16984957, 19497421, 19536146, 20171976, 20619336 and 21 more]; CYP2E1 [PMID 28673560]; CYP2F1 [PMID 20187624]; CYP3A5 [PMID 33408298]; DAZL [PMID 20562217]; DCT [PMID 20973933]; DDX4 [PMID 20562217]; E2F1 [PMID 35687267]; EDNRB [PMID 25445724]; EREG [PMID 20064835]; ERVFRD-1 [PMID 24361490]; ESR1 [PMID 24299737, 30980910]; ESR2 [PMID 15207704]; ETV6 [PMID 35687267]; F3 [PMID 30324315]; FAM43A [PMID 25445724]; FCAR [PMID 21911031]; FDFT1 [PMID 22234961]; FLG [PMID 21835898]; FST.
AHR controls expression of FUCA1 [PMID 20064835]; G6PC1 [PMID 31520823]; GCLC [PMID 30291945]; GPR68 [PMID 20064835]; GSTA1 [PMID 31682781]; HAMP [PMID 31669099]; HAVCR1 [PMID 30291945]; HDAC2 [PMID 34974051]; HMGCR [PMID 22234961]; HMOX1 [PMID 23583297, 30291945]; HNF4A [PMID 34974051]; HSPB1; HSPB8 [PMID 22071320]; ICAM1; IKZF1 [PMID 35687267]; IL12A [PMID 27783115]; IL17RB [PMID 20619336]; IL1A [PMID 34520756]; IL1B [PMID 14993811, 15019843, 22262711, 25445724, 27783115, 28285151 and 3 more]; IL24 [PMID 25445724, 28351761]; IL33 [PMID 35527008]; IL6 [PMID 20106948, 20511231, 21104991, 23396138]; IRF3 [PMID 17900530]; KLF11; KLF4.
AHR controls expression of KPNA2; LDHA [PMID 31251971]; LINC00673 [PMID 31778776]; LSS [PMID 22234961]; MAP1LC3B [PMID 31676321]; MIR335 [PMID 22034498]; MKI67 [PMID 35687267]; MMP1 [PMID 15075337]; MMP2 [PMID 19147701]; MT2A [PMID 23994556]; MUC5AC [PMID 20709182, 33421718]; MXD4; MYC [PMID 35687267]; MYOF [PMID 20619336]; NCF1 [PMID 31251971]; NCF4 [PMID 31251971]; NFE2L2 [PMID 25680693, 30291945]; NOS2; NPC1 [PMID 19131362]; NPTX1 [PMID 25445724]; NQO1 [PMID 1672475, 2154949, 8637871, 10359656, 10478797, 11099636 and 11 more]; NR2F1 [PMID 35182551]; PDK1 [PMID 31251971]; PECAM1 [PMID 34974051]; PGR [PMID 22071320, 31957441].
AHR controls expression of PKM [PMID 28284859, 31251971]; PON1 [PMID 15458977]; POU5F1 [PMID 35687267]; PRDM1 [PMID 20562217]; PRIM1; PTEN [PMID 19815066]; PTGS2 [PMID 9514655, 19147701, 21104991, 22262711, 30790002]; RASAL1 [PMID 20064835]; RELB [PMID 25831079]; RUNX1 [PMID 35687267]; SEMA6B [PMID 20064835]; SERPINB2 [PMID 25445724]; SLC13A5; SLC16A6 [PMID 20064835]; SLC22A1 [PMID 27450509]; SLC22A7 [PMID 27450509]; SLC2A1 [PMID 31251971]; SLC2A2 [PMID 31520823]; SLC3A2 [PMID 26621329]; SLC7A5 [PMID 20619336, 26621329]; SMAD3; SMAD4 [PMID 31887333]; SNAI1 [PMID 28284859]; SNAI2 [PMID 26971374]; SOCS3 [PMID 31748929].
AHR controls expression of SOD1 [PMID 25831079]; SOX4 [PMID 22034498]; SOX9 [PMID 35182551]; SQLE [PMID 22234961]; SQSTM1 [PMID 31676321]; STAT3 [PMID 28284859]; SUV39H1 [PMID 31676321, 32062438]; TFF1 [PMID 9166778, 22071320, 22235307, 31957441]; TIPARP [PMID 12147270, 19759094, 25445724, 29274782]; TIPARP-AS1 [PMID 29274782]; TNF [PMID 15792794]; TNFSF13B [PMID 17900530]; TNFSF15 [PMID 34974051]; TP53 [PMID 15111621, 22044530, 31682781]; TSC2 [PMID 31676321]; TSKU [PMID 22071320]; TYR [PMID 20973933]; UGT1A1 [PMID 16399344, 22496397, 29584932, 31621310, 33263770]; UGT1A6 [PMID 12948865]; VIM [PMID 26971374, 28284859]; ZBTB16.
AHR controls production of cholesterol [PMID 22234961]; kynurenine [PMID 35687267]; melanins [PMID 20973933]; phosphatidylcholine(1+); polychlorobiphenyl [PMID 23528250]; reactive oxygen species [PMID 17669606, 21753779].
AHR has its expression controlled by AHRR [PMID 30980910]; AR [PMID 15041469]; ARNT [PMID 37217010]; IFNG [PMID 32781018]; MIR375 [PMID 23455502]; NFKB2 [PMID 30980910]; NOG [PMID 27188386]; NR1I2 [PMID 28058446, 28428138]; NR1I3 [PMID 28058446]; RELA [PMID 24302727]; SP1; TGFB1 [PMID 21406171, 30165855]; TNF [PMID 25316167, 30547786]; TXN [PMID 11462148].
AHR has its state changed by ABCB1 [PMID 10359656, 14644660, 14646185, 15112361, 15169886, 17869316 and 6 more]; ABCC2 [PMID 18180859, 29681089, 29724254, 32376357]; ADCYAP1 [PMID 10478797, 19926922]; ADCYAP1R1 [PMID 10478797, 19926922]; ADIPOQ [PMID 10478797, 15026081, 16489025, 16675542, 19081562, 20436506 and 4 more]; AGTR1 [PMID 18180859, 26599707, 29724254, 32376357]; AHRR [PMID 21256203]; AKR1C1 [PMID 28186253, 36399404]; AKR1C3 [PMID 15026081, 16489025, 16675542, 19010312, 20036328, 20436506 and 6 more]; AKR1C4 [PMID 10478797, 21570127]; APP [PMID 18180859, 29724254, 32376357, 33971107]; ARNT [PMID 24299737, 24355420]; BICD1 [PMID 18180859, 29724254, 31846791, 32376357]; BMP15 [PMID 15026081, 16489025, 16675542, 20436506, 20631324, 22071320 and 3 more]; BMP2 [PMID 10478797, 15026081, 16489025, 16675542, 20436506, 20631324 and 5 more]; BMX [PMID 21861773]; CAT [PMID 18180859, 29724254, 30477822, 32376357]; CDH13 [PMID 18180859, 29724254, 30476760, 32376357]; CGA [PMID 10478797, 15026081, 16489025, 16675542, 19501113, 20378682 and 7 more]; CGB3 [PMID 8263139, 10478797, 15026081, 16085667, 16489025, 16675542 and 21 more]; CGB5 [PMID 8263139, 10478797, 15026081, 16085667, 16489025, 16675542 and 21 more]; CGB8 [PMID 8263139, 10478797, 15026081, 16085667, 16489025, 16675542 and 21 more]; COMT [PMID 15026081, 15288375, 16489025, 16675542, 20436506, 20631324 and 3 more]; CRH [PMID 10478797, 17170093]; CX3CL1 [PMID 10478797, 18292196].
AHR has its state changed by CXCL8 [PMID 1846074, 2833345, 3024361, 3040233, 6322977, 6329540 and 54 more]; CYP11A1 [PMID 10478797, 11502818, 15819722]; CYP17A1 [PMID 10478797, 15341023]; CYP19A1 [PMID 9435150, 10478797, 12839940, 14580722, 14684609, 15026081 and 26 more]; CYP1A1 [PMID 11141357, 14644660, 15026081, 15276085, 16489025, 16675542 and 16 more]; CYP1A2 [PMID 12814970, 14644660, 15276085, 18180859, 19286049, 19666078 and 6 more]; CYP1B1 [PMID 9168260, 11141357, 14644660, 15276085, 15479032, 15667830 and 12 more]; CYP2B6 [PMID 18180859, 25629761, 29681089, 29724254, 30796839, 32376357]; CYP2C19 [PMID 9714305, 15026081, 16489025, 16675542, 18180859, 20436506 and 7 more]; CYP2D6 [PMID 18180859, 29681089, 29724254, 32376357]; CYP2S1 [PMID 15655410, 22734839]; CYP3A4 [PMID 19269596, 22524704, 23135549, 29698620]; DAO; ESR1 [PMID 15026081, 16061840, 16489025, 16675542, 19574409, 20436506 and 4 more]; ESRRA [PMID 15026081, 16489025, 16675542, 20351196, 20436506, 20631324 and 3 more]; F2 [PMID 10478797, 22207716]; F2R [PMID 10478797, 22207716]; F2RL3 [PMID 10478797, 22207716]; FGF8 [PMID 15026081, 16489025, 16675542, 20436506, 20631324, 22071320 and 2 more]; FGF9 [PMID 10478797, 15026081, 16489025, 16675542, 20436506, 20631324 and 5 more]; FOXA1 [PMID 22596188]; FSHB [PMID 8263139, 10478797, 15026081, 16489025, 16675542, 17028438 and 31 more]; GCLC [PMID 18556457, 23135549, 25596134, 29502740]; GDF9 [PMID 15026081, 16489025, 16675542, 20436506, 20631324, 22071320 and 3 more]; GEMIN4 [PMID 18180859, 29724254, 32376357].
AHR has its state changed by GNRH1 [PMID 10478797, 19261682]; GRB14 [PMID 18180859, 27281273, 29724254, 32376357]; GSTA1 [PMID 10478797, 23650189]; GSTA3 [PMID 10478797, 18426392, 23650189]; GSTM1 [PMID 17956617, 32734539]; GSTP1 [PMID 18180859, 22228263, 24117884, 29724254, 30477822, 32376357]; GSTT1 [PMID 17956617, 32734539]; HSD17B1 [PMID 15026081, 16054388, 16489025, 16675542, 18855374, 20436506 and 4 more]; HSD17B12 [PMID 15026081, 16166196, 16489025, 16675542, 17280614, 17641292 and 5 more]; HSD17B2 [PMID 15026081, 16054388, 16489025, 16675542, 20436506, 20631324 and 3 more]; HSD17B4 [PMID 15026081, 16054388, 16489025, 16675542, 20436506, 20631324 and 3 more]; HSD17B7 [PMID 15026081, 16054388, 16489025, 16675542, 20436506, 20631324 and 3 more]; HSD3B1 [PMID 10478797, 16054388]; HSPA1A [PMID 1846074, 2833345, 3024361, 3040233, 6322977, 6329540 and 54 more]; IGF1 [PMID 10478797, 15026081, 16489025, 16675542, 17656051, 19081562 and 12 more]; IGF2 [PMID 15026081, 16489025, 16675542, 20436506, 20631324, 22071320 and 3 more]; IL1B [PMID 20511231]; IL1F10 [PMID 18180859, 29724254, 31846791, 32376357]; IL1RN [PMID 18180859, 29724254, 31846791, 32376357]; IL6 [PMID 18180859, 25133672, 26911440, 29724254, 32376357]; KCNQ1 [PMID 18180859, 27281273, 29724254, 32376357]; LEP [PMID 10478797, 19849856]; LEPR [PMID 10478797, 19849856]; LHB [PMID 8263139, 10478797, 15026081, 16489025, 16675542, 16740971 and 17 more]; MAOA [PMID 15501436, 15788723, 17020875, 19615353, 20132803, 22446828 and 8 more].
AHR has its state changed by MAOB [PMID 15501436, 15788723, 17020875, 19615353, 20132803, 22446828 and 8 more]; MIR149 [PMID 18180859, 29724254, 32376357, 34331613]; NAMPT [PMID 10478797, 15026081, 16489025, 16675542, 20436506, 20631324 and 4 more]; NAT2 [PMID 18180859, 29681089, 29724254, 32376357]; NCOA1 [PMID 12024042]; NCOA2 [PMID 12024042]; NCOA3 [PMID 12024042]; NOG [PMID 10478797, 20639315]; NR5A1 [PMID 10478797, 20045459]; PAEP [PMID 10478797, 15852231]; PAPPA [PMID 10478797, 20130263]; POMC [PMID 10478797, 19489000, 21332028]; PRKAA2 [PMID 18180859, 29724254, 29753072, 32376357]; PRL [PMID 2943108, 10478797, 12650681, 15026081, 16489025, 16675542 and 5 more]; PSEN1 [PMID 18180859, 29724254, 32376357, 33971107]; PTGES3; PTPRD [PMID 18180859, 27281273, 29724254, 32376357]; RAD50 [PMID 10478797, 21520325]; SELENBP1 [PMID 16675542, 29255262]; SLC22A1 [PMID 10359656, 14644660, 14646185, 15169886, 17869316, 19034627 and 6 more]; SLC22A6 [PMID 19286049, 20436506, 21244849, 25448811, 25596134, 29738843]; SLC22A8 [PMID 20000589, 20436506, 21244849]; SLC31A1 [PMID 25594011, 25596134]; SLC39A8 [PMID 18556457, 23135549, 25596134, 29502740]; SLCO1A2 [PMID 10359656, 14644660, 14646185, 15169886, 17869316, 19034627 and 6 more].
AHR has its state changed by SLCO1B1 [PMID 10359656, 14644660, 14646185, 15169886, 17869316, 18180859 and 10 more]; SLCO1B3 [PMID 10359656, 14644660, 14646185, 15169886, 17869316, 18180859 and 10 more]; SLCO2A1 [PMID 10359656, 14644660, 14646185, 15169886, 17869316, 19034627 and 6 more]; SLCO2B1 [PMID 10359656, 14644660, 14646185, 15169886, 17869316, 19034627 and 6 more]; SLCO5A1 [PMID 10359656, 14644660, 14646185, 15169886, 17869316, 19034627 and 6 more]; SMAD2 [PMID 10478797]; SMAD3 [PMID 10478797]; SOD2 [PMID 18180859, 29724254, 30477822, 32376357]; SP1 [PMID 18556457, 23135549, 25596134, 29502740]; SULT1E1 [PMID 15026081, 16489025, 16675542, 20436506, 20631324, 22071320 and 2 more]; TAB2 [PMID 18180859, 29724254, 32376357]; TGFB1 [PMID 10478797, 15026081, 16489025, 16675542, 18511507, 18635743 and 5 more]; TIPARP [PMID 24806346]; TNF [PMID 10478797, 15026081, 16030167, 16489025, 16675542, 16891052 and 7 more]; TRPV1 [PMID 18180859, 26599707, 29724254, 32376357]; UBE2E2 [PMID 18180859, 27281273, 29724254, 32376357]; VIP [PMID 10478797, 19926922]; VPS26A [PMID 18180859, 27281273, 29724254, 32376357]; XPC [PMID 18180859, 26655675, 29724254, 32376357].